Organism: Homo sapiens

Subunits:
Microprocessor complex subunit DGCR8 (DGCR8, UniProt Q8WYQ5). Component of the microprocessor complex that acts as a RNA- and heme-binding protein that is involved in the initial step of microRNA (miRNA) biogenesis. Component of the microprocessor complex that is required to process primary miRNA transcripts (pri-miRNAs) to release precursor miRNA (pre-miRNA) in the nucleus. Within the microprocessor complex, DGCR8 function as a molecular anchor necessary for the recognition of pri-miRNA at dsRNA-ssRNA junction and directs DROSHA to cleave 11 bp away form the junction to release hairpin-shaped pre-miRNAs that are subsequently cut by the cytoplasmic DICER to generate mature miRNAs. The heme-bound DGCR8 dimer binds pri-miRNAs as a cooperative trimer (of dimers) and is active in triggering pri-miRNA cleavage, whereas the heme-free DGCR8 monomer binds pri-miRNAs as a dimer and is much less active. Both double-stranded and single-stranded regions of a pri-miRNA are required for its binding. Involved in the silencing of embryonic stem cells self-renewal.
Interleukin enhancer-binding factor 3 (ILF3, UniProt Q12906). May facilitate double-stranded RNA-regulated gene expression at the level of post-transcription. Can act as a translation inhibitory protein which binds to coding sequences of acid beta-glucosidase (GCase) and other mRNAs and functions at the initiation phase of GCase mRNA translation, probably by inhibiting its binding to polysomes. Can regulate protein arginine N-methyltransferase 1 activity. May regulate transcription of the IL2 gene during T-cell activation. Can promote the formation of stable DNA-dependent protein kinase holoenzyme complexes on DNA. The phosphorylated form at Thr-188 and Thr-315, in concert with EIF2AK2/PKR can inhibit vesicular stomatitis virus (VSV) replication (By similarity).

Enzyme or complex: DGCR8-ILF3 complex